Modeling energy depletion in rat livers using Nash equilibrium metabolic pathway analysis
Modeling energy depletion in rat livers using Nash equilibrium metabolic pathway analysis. Angelo Lucia, et al. Sci Rep. 2022;12:3496. PMC8894355, F2

Superstructure representation of liver energy metabolism for study of preservation.
